Graphical summary of the effect and mechanism of triptolide on LCSCs
Histone Methyltransferase SETD1B Maintains Cancer Stem Cell Niche by Regulating the Crosstalk between CD24 and Surface Adhesion Molecules in Hepatocellular Carcinoma. Yan Gao, et al. Int J Biol Sci. 2025;21(11). PMC12374818, F9

Graphical summary of the effect and mechanism of triptolide on LCSCs. The schematic illustrates a pivotal signaling axis, MAZ/SETD1B/CD24, which is essential for maintaining the stem-like properties of LCSCs. In this pathway, the transcription factor MAZ upregulates SETD1B, which promotes tumorigenicity via the downstream effector CD24. Targeting this molecular cascade with the therapeutic agent triptolide effectively eradicates LCSCs, leading to marked inhibition of HCC progression

Automatic matches of the figure's words to Homo sapiens gene names (unchecked): CDH2, CD24, MAZ
